Urea cycle/amino group metabolism in Blattabacterium cuenoti
Subsystem of González-Domenech2012_MetabolicNetwork_iCG230 (BioModels MODEL1110130001), a genome-scale metabolic model of Blattabacterium cuenoti. It holds 1 reaction and 1 gene.

1. arginase, EC 3.5.3.1
   L-Arginine_C6H15N4O2 + H2O_H2O → Ornithine_C5H13N2O2 + Urea_CH4N2O  (cytosol)
   Genes: BPLAN_574
   Evidence: PMID 19880743